Ppl (MGI:MGI:1194898)
Organism: Mus musculus
Type: Gene Ontology causal activity model

Annotated activities:
- Ppl has protein binding; input Vim; occurs in lens fiber [physical interaction: PMID 19029034]
- Ppl has protein binding; input Bfsp1; occurs in lens fiber [physical interaction: PMID 19029034]
- Ppl has protein binding; input Bfsp2; occurs in lens fiber [physical interaction: PMID 19029034]
Other statements:
- Ppl (located in extrinsic component of plasma membrane) [author statement supported by traceable reference: PMID 9570964]